Type: protein
Organism: Homo sapiens

Curated causal relations that act on it:
- TFEB (Transcription factor EB) increases the expression of [this protein] by transcriptional regulation (indirect).
  Evidence (PMID 19556463; Figure 1): Under aberrant lysosomal storage conditions, TFEB translocated from the cytoplasm to the nucleus, resulting in the activation of its target genes. Expression analysis of lysosomal genes after TFEB overexpression and silencing. Blue bars show the fold change of the mRNA levels of lysosomal genes in TFEB- versus pcDNA3-transfected cells.
- RNF8 (E3 ubiquitin-protein ligase RNF8) up-regulates the activity of [this protein] by ubiquitination.
  Evidence (PMID 22101936; Homo sapiens): Our data demonstrate that RNF8 directly ubiquitylates and stabilizes [this protein] at telomeres. Taken together, these results suggest that RNF8 dependent K63 linked, but not K48 linked ubiquitin chain formation on [this protein] is required to promote [this protein] stability and function at telomeres.

Regulated entity: TPP1
Identifier: O14773
Protein name: Tripeptidyl-peptidase 1